Caption: GPCR signaling activates GEF-H1 by releasing it from microtubules. GEF-H1 in turn promotes an increase in cellular RhoA activity. At the TGN, active RhoA binds to its effector PLCε, which hydrolyzes PtdIns(4)P to generate DAG and IP2. DAG recruits and activates nPKCs and PKD, which gets further activated by nPKC-mediated phosphorylation. The activation of PKD by RhoA is counterbalanced by the RhoGAP DLC3. Active PKD recruits Rab8 to TGN membranes and induces the fission of Rab6-positive vesicles containing cargo such as TNFα destined for FA-targeted transport along microtubules.
Paper: A Rho signaling network links microtubules to PKD controlled carrier transport to focal adhesions. Stephan A Eisler, et al. eLife. 2018;7:e35907. PMC6070338, Figure 9
Pathway figure: Rho signaling pathway at the trans-Golgi network
